EC 2.7.1.15: ribokinase (BRENDA)
Reaction: ATP + D-ribose = ADP + D-ribose 5-phosphate
Class: Transferases > Transferring phosphorus-containing groups > Phosphotransferases with an alcohol group as acceptor
Synonyms: At1g17160, D-ribokinase, deoxyribokinase, Ms4585, rbk, RBSK, rbsK1, ribokinase, ribokinase (phosphorylating), Rv2436, Sa239
BRENDA pathways: degradation of pentoses; metabolism of disaccharids
KEGG pathways: Amino sugar and nucleotide sugar metabolism; Biosynthesis of secondary metabolites; Fructose and mannose metabolism; Pentose phosphate pathway; Starch and sucrose metabolism
MetaCyc pathways: 2-deoxy-D-ribose degradation I; D-sorbitol degradation I; heterolactic fermentation; mannitol cycle; ribose phosphorylation; sucrose degradation I (sucrose phosphotransferase); sucrose degradation II (sucrose synthase); sucrose degradation III (sucrose invertase); sucrose degradation IV (sucrose phosphorylase); sucrose degradation VII (sucrose 3-dehydrogenase)

Ginsburg, A. A deoxyribokinase from Lactobacillus plantarum (1959), J. Biol. Chem., 234, 481-487.
Organisms: Lactiplantibacillus plantarum
Natural substrates and products: ATP + 2-deoxy-D-ribose -> ADP + 2-deoxy-D-ribose 5-phosphate
Substrates and products: ATP + D-ribose -> ADP + D-ribose 5-phosphate
Metals and ions: Mg2+ (absolute requirement, optimal ratio of Mg2+ to ATP is 1.5 : 1, higher concentrations inhibit); Mn2+ (cannot replace Mg2+ in the kinase reaction, 50 mM inhibit)
Inhibitors (-): EDTA (50 mM); Mg2+ (absolute requirement, optimal ratio of Mg2+ to ATP is 1.5 : 1, higher concentrations inhibit); Mn2+ (50 mM inhibit); not: n-ethylmaleimide; p-chloromercuribenzoate
KM: 1.8 mM for 2-deoxy-D-ribose (37°C, pH 7.2)
Specific activity: 77 µmol/min/mg (with D-ribose as substrate); 89 µmol/min/mg (with 2-deoxy-D-ribose as substrate)
pH optimum: 6.7-7.3 (2-deoxy-D-ribose)
pH range: 5.5-9 (pH 5.5: about 45% of activity maximum, pH 9.0: about 55% of activity maximum)
Temperature optimum: 37 °C (assay at)
Thermal stability: 60 °C (5 min, complete inactivation)
Storage: -10°C gamma gel supernatants lose 64% activity in 3 months

Agranoff, B.W.; Brady, R.O. Purification and properties of calf liver ribokinase (1956), J. Biol. Chem., 219, 221-229.
Organisms: Bos taurus
Protein: calf
Substrates and products: ATP + 2-deoxy-D-ribose -> ADP + 2-deoxy-D-ribose 5-phosphate; ATP + D-ribose -> ADP + D-ribose 5-phosphate; CTP + D-ribose -> CDP + D-ribose 5-phosphate
Metals and ions: Co2+; Mg2+ (absolute requirement for divalent cations, best satisfied by Mg2+); Mn2+ (can replace Mg2+ in activation)
Inhibitors (-): Na+ (0.02 M, 30% inhibition)
KM: 0.022 mM for D-ribose (30°C, pH 7); 0.035 mM for 2-deoxy-D-ribose (30°C, pH 7); 0.04 mM for ATP (30°C, pH 7, in presence of Mg2+)
Specific activity: 23.2 µmol/min/mg
Source tissue: liver
pH optimum: 7.1-7.8
Temperature optimum: 30 °C (assay at)
Storage: -12°C fraction IV retains 65% activity after two months

Schimmel, S.D.; Hoffee, P.; Horecker, B.L. Deoxyribokinase from Salmonella typhimurium. Purification and properties (1974), Arch. Biochem. Biophys., 164, 560-570.
Organisms: Salmonella enterica subsp. enterica serovar Typhimurium
Protein: deoxyribose-grown cells
Natural substrates and products: ATP + 2-deoxy-D-ribose -> ADP + 2-deoxy-D-ribose 5-phosphate (first step in the inducible fermentation pathway for this sugar)
Substrates and products: ATP + 2-deoxy-D-ribitol -> ADP + 2-deoxy-D-ribitol 5-phosphate (41% of the activity with 2-deoxy-D-ribose); ATP + 2-deoxy-D-ribose -> ADP + 2-deoxy-D-ribose 5-phosphate; ATP + D-ribose -> ADP + D-ribose 5-phosphate; CTP + D-ribose -> CDP + D-ribose 5-phosphate (18% of the activity with ATP); dATP + D-ribose -> dADP + D-ribose 5-phosphate (108% of the activity with ATP); dCTP + D-ribose -> dCDP + D-ribose 5-phosphate (25% of the activity with ATP); dGTP + D-ribose -> dGDP + D-ribose 5-phosphate (50% of the activity with ATP); GTP + D-ribose -> GDP + D-ribose 5-phosphate (32% of the activity with ATP); ITP + D-ribose -> IDP + D-ribose 5-phosphate (37% of the activity with ATP)
Metals and ions: Cd2+ (can replace Mg2+ in activation, optimal concentration: 5 mM, 68% of the activity with Mg2+); Co2+ (can replace Mg2+ in activation, optimal concentration: 5 mM, 87% of the activity with Mg2+); Cs+ (optimal activity obtained in presence of 0.5 M NH4+ or Cs+); Cu2+ (can replace Mg2+ in activation, optimal concentration: 10 mM, 20% of the activity with Mg2+); K+ (stimulates); Mg2+ (absolute requirement for divalent cations, best satisfied by Mg2+); Mg2+ (the change in the ratio from Mg2+ to ATP from 1 : 1 to 2 : 1 gives optimal activity); Mn2+ (can replace Mg2+ in activation); Mn2+ (optimal concentration 5 mM, 61% of the activity with Mg2+); NH4+ (optimal activity obtained in presence of 0.5 M NH4+ or Cs+); Ni2+ (can replace Mg2+, optimal concentration: 25-30 mM, 31% of the activity with Mg2+); Rb+ (stimulates); Zn2+ (can replace Mg2+ in activation, optimal concentration: 1 mM, 27% of the activity with Mg2+)
Inhibitors (-): Li+; 2-deoxyribose-5-phosphate and ADP at concentrations up to 5.4 and 10 mM do not inhibit the reaction with nonsaturating levels of substrates; Na+
KM: 0.1 mM for 2-deoxy-D-ribose (25°C, pH 7.5); 0.5 mM for ATP (25°C, pH 7.5); 2 mM for D-ribose (25°C, pH 7.5); 33.3 mM for 2-deoxy-D-ribitol (25°C, pH 7.5)
Specific activity: 70 µmol/min/mg
Subunits: dimer (alpha2, 2 * 33500, SDS-PAGE)
Molecular weight: 33500 Da (alpha2, 2 * 33500, SDS-PAGE); 67800 Da (high-speed sedimentation equilibrium method)
pH optimum: 6.8-7.2
Temperature optimum: 25 °C (assay at)

Goitein, R.K.; Parsons, S.M. A rapid assay for ribokinase (1976), Anal. Biochem., 75, 660-663.
Organisms: Klebsiella aerogenes
Substrates and products: ATP + D-ribose -> ADP + D-ribose 5-phosphate
Temperature optimum: 37 °C (assay at)

Sigrell, J.A.; Cameron, A.D.; Jones, T.A.; Mowbray, S.L. Purification, characterization, and crystallization of Escherichia coli ribokinase (1997), Protein Sci., 6, 2474-2476.
Organisms: Escherichia coli
Substrates and products: ATP + D-ribose -> ADP + D-ribose 5-phosphate
Subunits: dimer
Molecular weight: 62000 Da (gel filtration)
Crystal structure: several different types of crystals, apo ribokinase: space group P1 or P3x21, ATP ribokinase: tetragonal, ribose/AMP-PNP: P6x22
Cloning: overexpression in Escherichia coli

Sigrell, J.A.; Cameron, A.D.; Jones, T.A.; Mowbray, S.L. Structure of Escherichia coli ribokinase in complex with ribose and dinucleotide determined to 1.8 A resolution: insights into a new family of kinase structures (1998), Structure, 6, 183-193.
Organisms: Escherichia coli
Substrates and products: ATP + D-ribose -> ADP + D-ribose 5-phosphate
Crystal structure: ribokinase in complex with ribose and dinucleotide: there is one 33000 Da monomer of ribokinase in the asymmetric unit but the protein forms a dimer around a crystallographic twofold axis

Sigrell, J.A.; Cameron, A.D.; Mowbray, S.L. Induced fit on sugar binding activates ribokinase (1999), J. Mol. Biol., 290, 1009-1018.
Organisms: Escherichia coli
Protein: rbsK (P0A9J6)
Substrates and products: ATP + D-ribose -> ADP + D-ribose 5-phosphate
Crystal structure: 20°C or 16°C, hanging drop method, 7 mg/ml protein mixed with an equal volume of mother liquor

Maj, M.C.; Gupta, R.S. The effect of inorganic phosphate on the activity of bacterial ribokinase (2001), J. Protein Chem., 20, 139-144.
Organisms: Escherichia coli
Substrates and products: ATP + D-ribose -> ADP + D-ribose 5-phosphate
Metals and ions: Mg2+ (optimum concentration at pH 6.2 of free Mg2+ is 2.5 mM)
Inhibitors (-): ATP (inhibition above 5 mM); Mg2+ (above 2.5 mM: gradual inhibition)
KM: 0.11 mM for D-ribose (37°C, pH 7.4, 20 mM phosphate); 0.18 mM for D-ribose (37°C, pH 7.4); 0.21 mM for D-ribose (37°C, pH 6.2, 20 mM phosphate); 0.22 mM for D-ribose (37°C, pH 6.2, 20 mM arsenate); 0.23 mM for D-ribose (37°C, pH 6.2, 5 mM phosphate); 0.26 mM for D-ribose (37°C, pH 6.2, 5 mM arsenate); 0.27 mM for D-ribose (37°C, pH 6.2, 1 mM phosphate); 0.32 mM for D-ribose (37°C, pH 6.2, 1 mM arsenate); 0.33 mM for D-ribose (37°C, pH 6.2, 20 mM vanadate); 0.43 mM for D-ribose (37°C, pH 6.2, 0.5 mM phosphate or 5 mM vanadate); 0.46 mM for D-ribose (37°C, pH 6.2, 1 mM vanadate); 0.48 mM for D-ribose (37°C, pH 6.2, 0.5 mM arsenate); 0.65 mM for D-ribose (37°C, pH 6.2)

Andersson, C.E.; Mowbray, S.L. Activation of ribokinase by monovalent cations (2002), J. Mol. Biol., 315, 409-419.
Organisms: Escherichia coli
Protein: rbsK (P0A9J6)
Substrates and products: ATP + D-ribose -> ADP + D-ribose 5-phosphate
Metals and ions: Cs+ (Kd: 17 mM); K+ (Kd: 5mM)
Crystal structure: 4°C, hanging drop vapour diffusion, Cs-bound ternary complex structure: P212121

Tourneux, L.; Bucurenci, N.; Saveanu, C.; Kaminski, P.A.; Bouzon, M.; Pistotnik, E.; Namane, A.; Marliere, P.; Barzu, O.; De La Sierra, I.L.; Neuhard, J.; Gilles, A.M. Genetic and biochemical characterization of Salmonella enterica serovar typhi deoxyribokinase (2000), J. Bacteriol., 182, 869-873.
Organisms: Salmonella enterica
Protein: serovar typhi
Substrates and products: ATP + 2-deoxy-D-ribose -> ADP + 2-deoxy-D-ribose 5-phosphate; ATP + D-ribose -> ADP + D-ribose 5-phosphate
KM: 0.1 mM for 2-deoxy-D-ribose (30°C, pH 7.4); 2 mM for D-ribose (30°C, pH 7.4)
Variants: M10N (70 fold higher KM for deoxyribose but only 2 fold increased KM for ribose)
Molecular weight: 33230 Da (electrospray ionization mass spectrometry)
Cloning: overexpression in Escherichia coli

Ogbunude, P.O.; Lamour, N.; Barrett, M.P. Molecular cloning, expression and characterization of ribokinase of Leishmania major (2007), Acta Biochim. Biophys. Sin., 39, 462-466.
Organisms: Leishmania major
Substrates and products: ATP + D-ribose -> ADP + D-ribose 5-phosphate
Inhibitors (-): D-arabinose; D-erythrose; D-fructose; D-glucose; D-ribose 5-phosphate (inhibits the phosphorylation of D-ribose); D-ribulose; D-threose; D-xylulose
Ki: 0.4 mM for D-ribose 5-phosphate (22°C, pH 8.5)
KM: 0.2 mM for ATP; 0.3 mM for D-ribose
kcat: 10.2 s-1 for ATP (22°C, pH 8.5)
Storage: -70°C, in buffer/glycerol (1/1), the recombinant enzyme retains more than 50% of its activity after 1 year
Cloning: overexpression in Escherichia coli

Chuvikovsky, D.V.; Esipov, R.S.; Skoblov, Y.S.; Chupova, L.A.; Muravyova, T.I.; Miroshnikov, A.I.; Lapinjoki, S.; Mikhailopulo, I.A. Ribokinase from E. coli: expression, purification, and substrate specificity (2006), Bioorg. Med. Chem., 14, 6327-6332.
Organisms: Escherichia coli
Substrates and products: ATP + 2-deoxy-D-ribose -> ADP + 2-deoxy-D-ribose 5-phosphate; ATP + D-arabinose -> ADP + D-arabinose 5-phosphate; ATP + D-fructose -> ADP + D-fructose 5-phosphate; ATP + D-ribose -> ADP + D-ribose 5-phosphate; ATP + D-xylose -> ADP + D-xylose 5-phosphate; L-ribose and L-arabinose are not substrates for the recombinant enzyme
Metals and ions: Cs+ (activity is strongly dependent on the presence of monovalent cations in the order of decreasing efficiency: K+, NH4+, Cs+); K+ (activity is strongly dependent on the presence of monovalent cations in the order of decreasing efficiency: K+, NH4+, Cs+); Mg2+ (activity is cooperatively enhanced by Mn2+ and Mg2+); Mn2+ (activity is cooperatively enhanced by Mn2+ and Mg2+); NH4+ (activity is strongly dependent on the presence of monovalent cations in the order of decreasing efficiency: K+, NH4+, Cs+)
Cloning: expressed in the Escherichia coli ER2566 cells harboring the constructed expression plasmid encompassing the rbsK gene

Park, J.; van Koeverden, P.; Singh, B.; Gupta, R.S. Identification and characterization of human ribokinase and comparison of its properties with E. coli ribokinase and human adenosine kinase (2007), FEBS Lett., 581, 3211-3216.
Organisms: Escherichia coli, Homo sapiens
Substrates and products: ATP + D-arabinose -> ? (weak activity) [Homo sapiens]; ATP + D-ribose -> ADP + D-ribose 5-phosphate [Escherichia coli, Homo sapiens]; ATP + D-ribose -> ADP + D-ribose 5-phosphate (highly specific for ribose phosphorylation) [Homo sapiens]; no significant phosphorylation of D-fructose, D-galactose and D-xylose [Homo sapiens]
Activators (+): phosphate (increases catalytic activity. KM-for ribose and ATP decreases in a concentration-dependent manner) [Homo sapiens]; phosphate (marked dependency upon the presence of inorganic phosphate) [Homo sapiens]
Inhibitors (-): 2-carboxyethylphosphonic acid [Escherichia coli, Homo sapiens]; ATP (substrate inhibition) [Escherichia coli, Homo sapiens]; clodronate [Escherichia coli, Homo sapiens]; D-ribose (substrate inhibition) [Escherichia coli, Homo sapiens]; etidronate [Escherichia coli, Homo sapiens]; N-(phosphonomethyl)-glycine [Escherichia coli, Homo sapiens]; N-(phosphonomethyl)iminodiacetic acid [Escherichia coli, Homo sapiens]; Phosphonoacetic acid [Escherichia coli, Homo sapiens]
Ki: 1.2 mM for ATP (37°C, pH 7.0, in presence of 1 mM phosphate) [Homo sapiens]; 4.4 mM for ATP (37°C, pH 7.0, in presence of 2 mM phosphate) [Homo sapiens]; 18.91 mM for ATP (37°C, pH 7.0, in presence of 5 mM phosphate) [Homo sapiens]
KM: 0.07 mM for ATP (37°C, pH 7.0, in presence of 5 mM phosphate) [Homo sapiens]; 0.08 mM for ATP (37°C, pH 7.0, in presence of 2 mM phosphate) [Homo sapiens]; 0.1 mM for ATP (37°C, pH 7.0, in presence of 1 mM phosphate) [Homo sapiens]
Cloning: expression in Escherichia coli [Homo sapiens]

Ulanova, D.; Holanova, V.; Prenosilova, L.; Naprstek, J.; Licha, I. Mutation of a gene encoding a putative ribokinase leads to reduced salt tolerance under potassium limitation in Bacillus subtilis (2007), Folia Microbiol. (Praha), 52, 203-208.
Organisms: Bacillus subtilis
Natural substrates and products: mutation of a gene encoding a putative ribokinase leads to reduced salt tolerance under potassium limitation in Bacillus subtilis

Ogbunude, P.O.; Lamour, N.; Barrett, M.P. Molecular cloning, expression and characterization of ribokinase of Leishmania major (2007), Acta Biochim. Biophys. Sin. (Shanghai), 39, 462-466.
Organisms: Leishmania major
Substrates and products: ATP + D-ribose -> ADP + D-ribose 5-phosphate
Inhibitors (-): D-ribose 5-phosphate (inhibits the phosphorylation of D-ribose)
Ki: 0.4 mM for D-ribose 5-phosphate
KM: 0.2 mM for ATP; 0.3 mM for D-ribose
kcat: 10.2 s-1 for ATP; 10.8 s-1 for D-ribose
Cloning: overexpression in Escherichia coli

Park, J.; Gupta, R.S. Adenosine kinase and ribokinase - the RK family of proteins (2008), Cell. Mol. Life Sci., 65, 2875-2896.
Organisms: Arabidopsis thaliana, Burkholderia cepacia, Entamoeba histolytica, Homo sapiens, Leishmania major, Saccharomyces cerevisiae, Salmonella enterica subsp. enterica serovar Typhimurium, Trypanosoma cruzi, Bos taurus, Escherichia coli
Protein: calf [Bos taurus]; rbsK (P0A9J6) [Escherichia coli]
Substrates and products: ATP + 2-deoxy-D-ribose -> ADP + 2-deoxy-D-ribose 5-phosphate [Salmonella enterica subsp. enterica serovar Typhimurium]; ATP + 2-deoxy-D-ribose -> ADP + 2-deoxy-D-ribose 5-phosphate (31% if the activity with D-ribose) [Escherichia coli]; ATP + 2-deoxy-D-ribose -> ADP + 2-deoxy-D-ribose 5-phosphate (75% of the activity with D-ribose) [Bos taurus]; ATP + D-arabinose -> ADP + D-arabinose 5-phosphate (0.74% if the activity with D-ribose) [Escherichia coli]; ATP + D-arabinose -> ADP + D-arabinose 5-phosphate (4% if the activity with D-ribose) [Homo sapiens]; ATP + D-ribose -> ADP + D-ribose 5-phosphate [Salmonella enterica subsp. enterica serovar Typhimurium, Homo sapiens, Bos taurus, Leishmania major, Escherichia coli]; ATP + D-xylose -> ? (1.06% if the activity with D-ribose) [Escherichia coli]; GTP displays activity, but at a level which was two orders of magnitude lower versus ATP [Escherichia coli]
Metals and ions: Cs+ (activates) [Escherichia coli]; K+ (activates) [Escherichia coli]; no activity in the absence of divalent metal ions [Salmonella enterica subsp. enterica serovar Typhimurium, Bos taurus, Escherichia coli]
Activators (+): NH4+ (activates) [Escherichia coli]

Wang, L.; Wang, H.; Ruan, J.; Tian, C.; Sun, B.; Zang, J. Cloning, purification, crystallization and preliminary crystallographic analysis of a ribokinase from Staphylococcus aureus (2009), Acta Crystallogr. Sect. F, 65, 574-576.
Organisms: Staphylococcus aureus
Natural substrates and products: ATP + D-ribose -> ADP + D-ribose 5-phosphate
Metals and ions: Mg2+ (the catalytic reactivity of ribokinase is activated by the divalent cation Mg2+, in the absence of these metal ions, ribokinase loses its catalytic ability)
Function: physiological function (ribokinase plays a key role in the recycling of sugars produced from the metabolism of nucleotides)
Crystal structure: by using the hanging-drop vapour-diffusion method, large crystals appear at 21.85°C in conditions consisting of 23% PEG 3000, 0.1 M sodium citrate pH 5.6, the crystals diffract to 2.9 A resolution and belong to space group P6122 or P6522, with unit-cell parameters a=b=91.8 A, c=160.7 A
Cloning: the SUMO-Sa239 fusion protein is expressed in Escherichia coli BL21 (DE3) cells
Purification: by affinity chromatography on a nickel-chelating column and gel filtration
Names used: ribokinase; Sa239

Brinkrolf, K.; Ploeger, S.; Solle, S.; Brune, I.; Nentwich, S.S.; Hueser, A.T.; Kalinowski, J.; Puehler, A.; Tauch, A. The LacI/GalR family transcriptional regulator UriR negatively controls uridine utilization of Corynebacterium glutamicum by binding to catabolite-responsive element (cre)-like sequences (2008), Microbiology, 154, 1068-1081.
Organisms: Corynebacterium glutamicum, Corynebacterium glutamicum DSM 20300
Protein: rbsK (Q8NQR0) (strain ATCC 13032, strain KB1547) [Corynebacterium glutamicum, Corynebacterium glutamicum DSM 20300]
Natural substrates and products: ATP + D-ribose -> ADP + D-ribose 5-phosphate [Corynebacterium glutamicum, Corynebacterium glutamicum DSM 20300]
Expression: up-regulated (the gene is a part of the uriR operon, gene expression is 36.6fold stimulated by D-ribose and 9.8fold stimulated by uridine when it is containing (30 mM) in the medium, deletion of the LacI/GalR-type regulator in the mutant strain KB1546 leads to enhanced expression) [Corynebacterium glutamicum]
Molecular weight: 30800 Da (predicted from the 307 amino acid sequence) [Corynebacterium glutamicum]
Cloning: deletion mutant is expressed in Escherichia coli [Corynebacterium glutamicum]
Names used: rbsK1 [Corynebacterium glutamicum]; ribokinase [Corynebacterium glutamicum]

Yang, Q.; Liu, Y.; Huang, F.; He, Z.G. Physical and functional interaction between D-ribokinase and topoisomerase I has opposite effects on their respective activity in Mycobacterium smegmatis and Mycobacterium tuberculosis (2011), Arch. Biochem. Biophys., 512, 135-142.
Organisms: Mycobacterium tuberculosis, Mycolicibacterium smegmatis
Natural substrates and products: mycobacterial topoisomerase I (TopA) is found to physically interact with ribokinase both in vitro and in vivo. The interaction between ribokinase and TopA has opposite effects on their respective function. While the interaction between the two proteins inhibits the ability of TopA to relax supercoiled DNA, it stimulates ribokinase activity [Mycolicibacterium smegmatis]; mycobacterial topoisomerase I (TopA) is found to physically interact with ribokinase both in vitro and in vivo. The interaction between ribokinase and topoisomerase I has opposite effects on their respective function. While the interaction between the two proteins inhibits the ability of topoisomerase I to relax supercoiled DNA, it stimulates ribokinase activity [Mycobacterium tuberculosis]
Substrates and products: ATP + D-ribose -> ADP + D-ribose 5-phosphate [Mycolicibacterium smegmatis, Mycobacterium tuberculosis]
Activators (+): MtbTopA (when increasing amounts of Mycobacterium smegmatis topoisomerase I are mixed together with ribokinase, the amount of phosphorylated D-ribose products steadily increases, indicating that Mycobacterium smegmatis topoisomerase I stimulates the kinase activity of ribokinase) [Mycobacterium tuberculosis]; topoisomerase I (when increasing amounts of MsTopA are mixed together with ribokinase, the amount of phosphorylated D-ribose products steadily increases, indicating that topoisomerase I stimulates the kinase activity of Ms4585) [Mycolicibacterium smegmatis]
Function: physiological function (ribokinase inhibits the function of MsTopA in relaxing supercoiled DNA) [Mycolicibacterium smegmatis]; physiological function (ribokinase inhibits the function of topoisomerase I in relaxing supercoiled DNA) [Mycobacterium tuberculosis]
Variants: A13/103/116V (mutant shows no interaction with topoisomerase I. Mutant only partially retains its ability to inhibit the activity of topoisomerase I even at high protein concentrations. Topoisomerase I does not significantly stimulate the activity of the mutant protein) [Mycolicibacterium smegmatis]; S11N/A14V (mutant shows no interaction with topoisomerase I) [Mycobacterium tuberculosis]; S11N/A14V (mutant shows no interaction with topoisomerase I. Mutant only partially retains its ability to inhibit the activity of topoisomerase I even at high protein concentrations. Topoisomerase I does not significantly stimulate the activity of the mutant protein) [Mycolicibacterium smegmatis]
Temperature optimum: 37 °C (assay at) [Mycolicibacterium smegmatis, Mycobacterium tuberculosis]
Cloning: expressed in Escherichia coli [Mycolicibacterium smegmatis, Mycobacterium tuberculosis]
Names used: D-ribokinase [Mycolicibacterium smegmatis, Mycobacterium tuberculosis]; Ms4585 [Mycolicibacterium smegmatis]; Rv2436 [Mycobacterium tuberculosis]

Kori, L.D.; Hofmann, A.; Patel, B.K. Expression, purification, crystallization and preliminary X-ray diffraction analysis of a ribokinase from the thermohalophile Halothermothrix orenii (2012), Acta Crystallogr. Sect. F, 68, 240-243.
Organisms: Halothermothrix orenii
Protein: Hore_09710 (B8CWQ8)
Crystal structure: crystals are obtained using the sitting-drop method. Diffraction data are collected to a resolution of 3.1 A
Cloning: overexpressed in Escherichia coli as a His-tagged fusion protein
Purification: using affinity chromatography
Names used: rbk; ribokinase

Li, J.; Wang, C.; Wu, Y.; Wu, M.; Wang, L.; Wang, Y.; Zang, J. Crystal structure of Sa239 reveals the structural basis for the activation of ribokinase by monovalent cations (2012), J. Struct. Biol., 177, 578-582.
Organisms: Staphylococcus aureus
Protein: rbsK (A0A0H2WZY4)
Substrates and products: ATP + D-ribose -> ADP + D-ribose 5-phosphate
Metals and ions: K+ (monovalent ions such as K+ are able to enhance substrate affinity of Sa239 and activate the reaction catalyzed by Sa239)
KM: 2.19 mM for ATP (pH 8.0, 30°C, 100 mM K+); 4.66 mM for ATP (pH 8.0, 30°C, 0 mM K+)
kcat: 20.65 s-1 for ATP (pH 8.0, 30°C, 0 mM K+); 47.81 s-1 for ATP (pH 8.0, 30°C, 100 mM K+)
kcat/KM: 4.42 mM-1 s-1 for ATP (pH 8.0, 30°C, 0 mM K+); 21.87 mM-1 s-1 for ATP (pH 8.0, 30°C, 100 mM K+)
Subunits: dimer (crystal structure)
pH optimum: 8 (assay at)
Temperature optimum: 30 °C (assay at)
Crystal structure: crystal structure of Sa239 in the absence of monovalent ions. The structure of Sa239 demonstrates that the C-terminal tail protrudes from the remaining part and interacts with the neighboring molecule, resulting in an dimerization form
Cloning: expressed in Escherichia coli
Names used: Sa239

Stepchenko, V.; Seela, F.; Esipov, R.; Miroshnikov, A.; Sokolov, Y.; Mikhailopulo, I. Enzymatic synthesis of 2-deoxy-ß-d-ribonucleosides of 8-azapurines and 8-aza-7-deazapurines (2012), Synlett, 23, 1541-1545.
Organisms: Escherichia coli
Names used: ribokinase

Paul, R.; Dandopath Patra, M.; Banerjee, R.; Sen, U. Crystallization and preliminary X-ray analysis of a ribokinase from Vibrio cholerae O395 (2014), Acta Crystallogr. Sect. F, 70, 1098-1102.
Organisms: Vibrio cholerae, Vibrio cholerae O395
Protein: A0A0H2UL04 [Vibrio cholerae, Vibrio cholerae O395]
Crystal structure: in complex with ribose and ADP, to 3.4 and 1.75 A resolution, respectively. Both crystals possess symmetry consistent with space group P1 [Vibrio cholerae]
Cloning: expression in Escherichia coli [Vibrio cholerae]

Quiroga-Roger, D.; Babul, J.; Guixe, V. Role of monovalent and divalent metal cations in human ribokinase catalysis and regulation (2015), Biometals, 28, 401-413.
Organisms: Homo sapiens
Protein: RBKS (Q9H477)
Substrates and products: ATP + D-ribose -> ADP + D-ribose 5-phosphate
Metals and ions: Cd2+ (may partly support activity); Co2+ (about 60% of the activity with Mn2+); Mg2+ (about 70% of the activity with Mn2+); Mn2+ (best activator, optimum concentration 0.1 mM); Ni2+ (may partly support activity)
Inhibitors (-): ATP; D-ribose (substrate inhibition); EDTA (complete inhibition)
Ki: 10.3 mM for ATP (wild-type, presence of Mn2+, pH 7.2, 37°C); 16.9 mM for ATP (wild-type, presence of Mg2+, pH 7.2, 37°C)
KM: 0.029 mM for ATP (wild-type, presence of Mn2+, pH 7.2, 37°C); 0.08 mM for D-ribose (mutant E202L, presence of Mg2+, pH 7.2, 37°C); 0.12 mM for D-ribose (mutant N199L, presence of Mg2+, pH 7.2, 37°C); 0.12 mM for D-ribose (wild-type, presence of Mg2+, pH 7.2, 37°C); 0.16 mM for ATP (wild-type, presence of Mg2+, pH 7.2, 37°C); 5.73 mM for ATP (mutant E202L, presence of Mg2+, pH 7.2, 37°C); 7.48 mM for ATP (mutant N199L, presence of Mg2+, pH 7.2, 37°C)
kcat: 0.01 s-1 for ATP (mutant N199L, presence of Mg2+, pH 7.2, 37°C); 0.01 s-1 for D-ribose (mutant N199L, presence of Mg2+, pH 7.2, 37°C); 0.04 s-1 for ATP (mutant E202L, presence of Mg2+, pH 7.2, 37°C); 0.04 s-1 for D-ribose (mutant E202L, presence of Mg2+, pH 7.2, 37°C); 7.3 s-1 for ATP (wild-type, presence of Mn2+, pH 7.2, 37°C); 9.8 s-1 for ATP (wild-type, presence of Mg2+, pH 7.2, 37°C); 10.4 s-1 for D-ribose (wild-type, presence of Mg2+, pH 7.2, 37°C)
kcat/KM: 0.0013 mM-1 s-1 for ATP (mutant N199L, presence of Mg2+, pH 7.2, 37°C); 0.007 mM-1 s-1 for ATP (mutant E202L, presence of Mg2+, pH 7.2, 37°C); 0.08 mM-1 s-1 for D-ribose (mutant N199L, presence of Mg2+, pH 7.2, 37°C); 0.5 mM-1 s-1 for D-ribose (mutant E202L, presence of Mg2+, pH 7.2, 37°C); 60 mM-1 s-1 for ATP (wild-type, presence of Mg2+, pH 7.2, 37°C); 90 mM-1 s-1 for D-ribose (wild-type, presence of Mg2+, pH 7.2, 37°C); 250 mM-1 s-1 for ATP (wild-type, presence of Mn2+, pH 7.2, 37°C)
Variants: E202L (mutation in NXXE motif, increase in the Km for MgATP of 52fold, and a decrease in the kcat value of around 200fold); N199L (mutation in NXXE motif, increase in the Km for MgATP- by about 68fold, a decrease in the kcat between 573- and 1036fold and almost no change in the Km for D-ribose. No substrate inhibition by D-ribose)
Cloning: expression in Escherichia coli

Gatreddi, S.; Are, S.; Qureshi, I.A. Ribokinase from Leishmania donovani purification, characterization and X-ray crystallographic analysis (2018), Acta Crystallogr. Sect. F, 74, 99-104 .
Organisms: Leishmania donovani, Leishmania donovani BPK282A1
Protein: E9BIX7 [Leishmania donovani, Leishmania donovani BPK282A1]
Natural substrates and products: ATP + D-ribose -> ADP + D-ribose 5-phosphate (the enzyme catalyzes the first step of ribose metabolism) [Leishmania donovani, Leishmania donovani BPK282A1]
Substrates and products: ATP + D-ribose -> ADP + D-ribose 5-phosphate [Leishmania donovani, Leishmania donovani BPK282A1]
KM: 0.116 mM for ATP (pH 8.5, 25°C) [Leishmania donovani]; 0.296 mM for D-ribose (pH 8.5, 25°C) [Leishmania donovani]
kcat: 2.15 s-1 for ATP (pH 8.5, 25°C) [Leishmania donovani]; 2.28 s-1 for D-ribose (pH 8.5, 25°C) [Leishmania donovani]
kcat/KM: 7.7 mM-1 s-1 for D-ribose (pH 8.5, 25°C) [Leishmania donovani]; 18.5 mM-1 s-1 for ATP (pH 8.5, 25°C) [Leishmania donovani]
Function: physiological function (the enzyme catalyzes the first step of ribose metabolism) [Leishmania donovani]
Subunits: x * 38000, SDS-PAGE [Leishmania donovani]
Molecular weight: 38000 Da (SDS-PAGE) [Leishmania donovani]
pH optimum: 8.5 (assay at) [Leishmania donovani]
Temperature optimum: 25 °C (assay at) [Leishmania donovani]
Thermal stability: 44 °C (Tm-value) [Leishmania donovani]
Crystal structure: crystals obtained by the hanging-drop vapour-diffusion method at 23°C diffract to 1.95 A resolution and belong to the hexagonal space group P61, with unit-cell parameters a = b = 100.25, c = 126.77 A [Leishmania donovani]
Cloning: expression in Escherichia coli BL21 (DE3) cells [Leishmania donovani]
Purification: Ni2+-affinity and gel-filtration chromatography [Leishmania donovani]

Luo, D.; Wang, L.; Liu, H.; Li, L.; Liao, Y.; Yi, X.; Yan, X.; Wan, K.; Zeng, Y. Ribokinase screened from T7 phage displayed Mycobacterium tuberculosis genomic DNA library had good potential for the serodiagnosis of tuberculosis (2019), Appl. Microbiol. Biotechnol., 103, 5259-5267 .
Organisms: Mycobacterium tuberculosis, Mycobacterium tuberculosis H37Rv
Protein: rbsK (P71913) [Mycobacterium tuberculosis, Mycobacterium tuberculosis H37Rv]
Application: diagnostics (ribokinase had good potential for the serodiagnosis of tuberculosis) [Mycobacterium tuberculosis]

Abramchik, Y.; Timofeev, V.; Muravieva, T.; Esipov, R.; Kuranova, I. Crystallization and preliminary X-ray diffraction study of recombinant ribokinase from Thermus Species 2.9 (2016), Crystallogr. Rep., 61, 974-978 .
Organisms: Thermus sp.
Protein: 2.9 A0A0B0SD75
Crystal structure: capillary counter-diffusion technique, 2.87 A resolution 2.9
Cloning: expression in Escherichia coli ?3029/pGTf2/pERRKTsp1 2.9
Purification: 2.9

Gatreddi, S.; Pillalamarri, V.; Vasudevan, D.; Addlagatta, A.; Qureshi, I.A. Unraveling structural insights of ribokinase from Leishmania donovani (2019), Int. J. Biol. Macromol., 136, 253-265 .
Organisms: Leishmania donovani, Leishmania donovani BPK282A1
Protein: E9BIX7 [Leishmania donovani, Leishmania donovani BPK282A1]
Natural substrates and products: ATP + D-ribose -> ADP + D-ribose 5-phosphate [Leishmania donovani, Leishmania donovani BPK282A1]
Metals and ions: Co2+ (the enzyme is dependent on monovalent as well as divalent cations for its catalytic activity. When magnesium is substituted with Co2+ and Mn2+ in the reaction mixture, the ribokinase activity got reduced to 60% and 45% as compared to that with Mg2+) [Leishmania donovani]; K+ (the enzyme is dependent on monovalent as well as divalent cations for its catalytic activity. Among the monovalent cations, K+ shows highest activating effect. The activity drops to 90% and 45% with Cs+ and Na+, respectively, in comparison to K+) [Leishmania donovani]; Mg2+ (the enzyme is dependent on monovalent as well as divalent cations for its catalytic activity. When magnesium is substituted with Co2+ and Mn2+ in the reaction mixture, the ribokinase activity got reduced to 60% and 45% as compared to that with Mg2+) [Leishmania donovani]; Mn2+ (the enzyme is dependent on monovalent as well as divalent cations for its catalytic activity. When magnesium is substituted with Co2+ and Mn2+ in the reaction mixture, the ribokinase activity got reduced to 60% and 45% as compared to that with Mg2+) [Leishmania donovani]
Inhibitors (-): EDTA [Leishmania donovani]
pH optimum: 8.5 (assay at) [Leishmania donovani]
Temperature optimum: 25 °C (assay at) [Leishmania donovani]
Crystal structure: hanging drop vapour diffusion method, the crystal structure is determined in the apo and complex forms with several nucleotides (ATP, AMPPCP and ADP) in the presence of Na+ ion [Leishmania donovani]

Riggs, J.W.; Rockwell, N.C.; Cavales, P.C.; Callis, J. Identification of the plant ribokinase and discovery of a role for Arabidopsis ribokinase in nucleoside metabolism (2016), J. Biol. Chem., 291, 22572-22582 .
Organisms: Arabidopsis thaliana
Protein: RBSK (A1A6H3)
Natural substrates and products: ATP + D-ribose -> ADP + D-ribose 5-phosphate
Inhibitors (-): ATP (substrate inhibition)
Ki: 2.44 mM for ATP (pH 8.0, temperature not specified in the publication)
KM: 0.045 mM for ATP (pH 8.0, temperature not specified in the publication); 0.15 mM for D-ribose (pH 8.0, temperature not specified in the publication)
kcat: 2 s-1 for ATP (pH 8.0, temperature not specified in the publication); 2 s-1 for D-ribose (pH 8.0, temperature not specified in the publication)
Function: malfunction (Arabidopsis plants lacking the enzyme (AtRBSK) grow normally unless media is supplemented with ribose, which led to chlorosis and growth inhibition. The loss of protein is responsible for ribose hypersensitivity)
Names used: At1g17160; RBSK